PGJ2 (cpd03546) in ModelSEED biochemistry

formula C20H29O4, charge -1, mass 333.0; SMILES CCCCC[C@H](O)/C=C/[C@H]1C(=O)C=C[C@@H]1C/C=C\CCCC(=O)[O-]; InChIKey UQOQENZZLBSFKO-POPPZSFYSA-M

Synonyms: (5Z,13E,15S)-15-hydroxy-11-oxoprosta-5,9,13-trien-1-oate; Prostaglandin J2; prostaglandin J2

KEGG C05957; MetaCyc CPD-21229; ChEBI 133396

Formed in:
- Prostaglandin D2 => H2O + PGJ2 (rxn02019)
Consumed in:
- PGJ2 => delta-12-PGJ2 (rxn03430)
- GSH + PGJ2 <=> prostaglandin J2-S-(R)-glutathione (rxn53018)
- GSH + PGJ2 <=> prostaglandin J2-S-(S)-glutathione (rxn53019)